farnesylcysteine salvage pathway (MetaCyc pathway; reactions matched in BKMS-react)

- aldose reductase (EC 1.1.1.21) [Homo sapiens AKR1B1; Mus musculus Akr1b7, Akr1b8, Akr1b1; Saccharomyces cerevisiae S288C GRE3]; farnesol dehydrogenase (NADP+) (EC 1.1.1.216) [Homo sapiens AKR1B15]: (2E,6E)-farnesol + NADP+ = (2E,6E)-farnesal + NADPH + H+
   note: natural substrates
   ids: KEGG R03264; MetaCyc FARNESOL-DEHYDROGENASE-RXN; BRENDA BR33672
- farnesol kinase (EC 2.7.1.216) [Arabidopsis thaliana FOLK]: CTP + (2E,6E)-farnesol = CDP + (2E,6E)-farnesyl phosphate
   note: natural substrates
   ids: MetaCyc RXN-11625; BRENDA BR51976
- prenylcysteine oxidase (EC 1.8.3.5) [Homo sapiens PCYOX1, PCYOX1L; Mus musculus Pcyox1, Pcyox1l]; farnesylcysteine lyase (EC 1.8.3.6) [Arabidopsis thaliana FCLY]: S-(2E,6E)-farnesyl-L-cysteine + O2 + H2O = (2E,6E)-farnesal + L-cysteine + H2O2
   note: natural substrates
   ids: MetaCyc RXN-11623; BRENDA BR49439
- farnesyl phosphate kinase (EC 2.7.4.32): CTP + (2E,6E)-farnesyl phosphate = CDP + (2E,6E)-farnesyl diphosphate
   note: natural substrates
   ids: MetaCyc RXN-11626; BRENDA BR51977
Gene names in square brackets are Swiss-Prot proteins with that EC number.